Reaction: UDP-D-glucose + N-Acylsphingosine <=> UDP + Glucosylceramide
KEGG reaction R06275

[Equation]
UDP-D-glucose + N-Acylsphingosine <=> UDP + Glucosylceramide

[Compounds]
* N-Acylsphingosine (C00195, C19H36NO3R)

[Enzymes]
* ceramide glucosyltransferase (EC 2.4.1.80)

[Orthologs]
* ceramide glucosyltransferase (UGCG, K00720): human UGCG

[Comment]
* Same as: R01497
